EC 3.1.3.63: 2-carboxy-D-arabinitol-1-phosphatase (BRENDA)

Protein:
- Phaseolus vulgaris [Andralojc 1996, Charlet 1997, Heo 1999, Moore 1995]
- French bean, var. Tendergreen; Phaseolus vulgaris [Kingston-Smith 1992]
- tobacco, var. KY14; Nicotiana tabacum [Salvucci 1989]
- var. xanthi or samson; Nicotiana tabacum [Gutteridge 1989]

Reaction and mechanism:
- 2-carboxy-D-arabinitol 1-phosphate + H2O = 2-carboxy-D-arabinitol + phosphate (mechanism); Phaseolus vulgaris [Andralojc 1996]

Natural substrates and products:
- 2-carboxy-D-arabinitol 1-phosphate + H2O -> 2-carboxy-D-arabinitol + phosphate; Nicotiana tabacum, Phaseolus vulgaris [Salvucci 1989, Kingston-Smith 1992]
- 2-carboxy-D-arabinitol 1-phosphate + H2O -> 2-carboxy-D-arabinitol + phosphate (i.e. CA1P, hydrolyzes branched-chain carboxylic acids with adjacent phospho ester groups); Nicotiana tabacum [Gutteridge 1989]

Substrates and products:
- enzymes prefers R-configuration at C of arabinitol, reactivity is lost when a hydroxymethyl group substitutes for the carboxyl group; Phaseolus vulgaris [Charlet 1997]
- no substrates are 2-phosphoglycolate, 2-carboxyarabinitol 5-phosphate, 2-carboxyribitol 1-phosphate; Nicotiana tabacum [Gutteridge 1989]
- no substrates are D-6-phosphogluconate; Nicotiana tabacum, Phaseolus vulgaris [Gutteridge 1989, Kingston-Smith 1992]
- no substrates are D-glucose 1-phosphate, D-glucose 6-phosphate; Phaseolus vulgaris [Kingston-Smith 1992]
- no substrates are phosphoglycolic acid, D-fructose 6-phosphate, D-sedoheptulose 1,7-bisphosphate, NADP+, ATP, 5'-AMP; Phaseolus vulgaris [Kingston-Smith 1992]
- 2-carboxy-D-arabinitol 1,5-bisphosphate + H2O -> 2-carboxy-D-arabinitol 5-phosphate + phosphate; Nicotiana tabacum, Phaseolus vulgaris [Gutteridge 1989, Kingston-Smith 1992, Andralojc 1996]
- 2-carboxy-D-ribitol 1,5-bisphosphate + H2O -> ?; Phaseolus vulgaris [Kingston-Smith 1992, Andralojc 1996]
- carboxymannitol 1,6-bisphosphate -> ?; Phaseolus vulgaris [Charlet 1997]
- D-3-phosphoglycerate + H2O -> ? (poor substrate); Phaseolus vulgaris [Kingston-Smith 1992]
- diphosphate + H2O -> 2 phosphate (poor substrate); Phaseolus vulgaris [Kingston-Smith 1992]
- fructose 1,6-bisphosphate + H2O -> ? (poor substrate); Phaseolus vulgaris [Kingston-Smith 1992]
- ribitol 1,5-bisphosphate + H2O -> ribitol 5-phosphate + phosphate; Nicotiana tabacum [Gutteridge 1989]
- ribulose 1,5-bisphosphate + H2O -> ?; Phaseolus vulgaris [Kingston-Smith 1992]

Cofactors:
- NADPH (2 mM); Phaseolus vulgaris [Kingston-Smith 1992]
- NADPH (activation); Nicotiana tabacum, Phaseolus vulgaris [Salvucci 1989, Kingston-Smith 1992]
- NADPH (not); Nicotiana tabacum [Gutteridge 1989]

Metals and ions:
- no activation by K+, Na+, NH4+; Nicotiana tabacum [Salvucci 1989]
- no activation by Mg2+; Nicotiana tabacum [Salvucci 1989, Gutteridge 1989]
- (NH4)2SO4 (activation, e.g. chlorides of Ca2+, Mg2+, K+, Na+, (NH4)2SO4 or NaHCO3, non-specific effect, activity depends on ionic strength with maximum sensitivity between 0.05 and 0.1 and saturation at 0.2); Phaseolus vulgaris [Kingston-Smith 1992]
- CaCl2 (activation, e.g. chlorides of Ca2+, Mg2+, K+, Na+, (NH4)2SO4 or NaHCO3, non-specific effect, activity depends on ionic strength with maximum sensitivity between 0.05 and 0.1 and saturation at 0.2); Phaseolus vulgaris [Kingston-Smith 1992]
- KCl (activation, e.g. chlorides of Ca2+, Mg2+, K+, Na+, (NH4)2SO4 or NaHCO3, non-specific effect, activity depends on ionic strength with maximum sensitivity between 0.05 and 0.1 and saturation at 0.2); Phaseolus vulgaris [Kingston-Smith 1992]
- MgCl2 (activation, e.g. chlorides of Ca2+, Mg2+, K+, Na+, (NH4)2SO4 or NaHCO3, non-specific effect, activity depends on ionic strength with maximum sensitivity between 0.05 and 0.1 and saturation at 0.2); Phaseolus vulgaris [Kingston-Smith 1992]
- NaCl (activation, e.g. chlorides of Ca2+, Mg2+, K+, Na+, (NH4)2SO4 or NaHCO3, non-specific effect, activity depends on ionic strength with maximum sensitivity between 0.05 and 0.1 and saturation at 0.2); Phaseolus vulgaris [Kingston-Smith 1992]
- NaHCO3 (activation, e.g. chlorides of Ca2+, Mg2+, K+, Na+, (NH4)2SO4 or NaHCO3, non-specific effect, activity depends on ionic strength with maximum sensitivity between 0.05 and 0.1 and saturation at 0.2); Phaseolus vulgaris [Kingston-Smith 1992]
- SO42- (activation, 10-50 mM, inhibits above 700 mM); Nicotiana tabacum [Salvucci 1989]

Activators (+):
- no activation by ADP, 6-phosphogluconate, D-fructose 6-phosphate, D-glucose 1-phosphate, D-ribulose 5-phosphate, D-ribose 5-phosphate; Nicotiana tabacum [Salvucci 1989]
- no activation by ATP; Nicotiana tabacum [Salvucci 1989, Gutteridge 1989]
- no activation by dithiothreitol; Phaseolus vulgaris [Kingston-Smith 1992]
- structural requirements of positive effectors; Phaseolus vulgaris [Charlet 1997]
- 2-Phosphoglycolate; Phaseolus vulgaris [Charlet 1997]
- 3-phosphoglycerate; Phaseolus vulgaris [Charlet 1997]
- 3-phosphoglycerate (activation); Nicotiana tabacum [Salvucci 1989]
- carboxyethylphosphonic acid; Phaseolus vulgaris [Charlet 1997]
- D-fructose 1,6-bisphosphate (2 mM); Phaseolus vulgaris [Kingston-Smith 1992]
- D-fructose 1,6-bisphosphate (activation); Nicotiana tabacum, Phaseolus vulgaris [Salvucci 1989, Kingston-Smith 1992]
- D-fructose 1,6-bisphosphate synergistic enhancement of stimulation by dithiothreitol or reduced thioredoxin; Phaseolus vulgaris [Heo 1999]
- diphosphate; Phaseolus vulgaris [Charlet 1997]
- dithiothreitol stimulation up to 1.3fold; Phaseolus vulgaris [Heo 1999]
- glutathione stimulation up to 35fold; Phaseolus vulgaris [Heo 1999]
- Ribulose 1,5-bisphosphate (activation); Nicotiana tabacum [Salvucci 1989]
- thioredoxin, reduced stimulation up to 1.3fold; Phaseolus vulgaris [Heo 1999]

Inhibitors (-):
- no inhibition by K+, Mg2+, Na+, NH4+, EDTA or cysteine; Nicotiana tabacum [Salvucci 1989]
- ATP; Nicotiana tabacum [Salvucci 1989]
- Cu2+ (5 mM); Nicotiana tabacum [Salvucci 1989]
- MoO42- (strong); Nicotiana tabacum [Salvucci 1989]
- PO43-; Nicotiana tabacum [Salvucci 1989]
- ribose 5-phosphate (weak); Nicotiana tabacum [Salvucci 1989]
- SO42- (inhibitory above 700 mM, activates at 10-50 mM); Nicotiana tabacum [Salvucci 1989]
- Zn2+ (5 mM); Nicotiana tabacum [Salvucci 1989]

KM:
- 0.033 mM for 2-carboxyarabinitol 1-phosphate (25°C, pH 7.5); Nicotiana tabacum [Salvucci 1989]
- 0.15 mM for 2-carboxyarabinitol 1-phosphate; Nicotiana tabacum [Gutteridge 1989]
- 0.2 mM for 2-carboxyarabinitol 1,5-bisphosphate; Nicotiana tabacum [Gutteridge 1989]
- 0.43 mM for 2-carboxyarabinitol 1-phosphate (25°C, pH 7.5); Phaseolus vulgaris [Kingston-Smith 1992]

Specific activity:
- 0.2612 µmol/min/mg (25°C, pH 7.5); Nicotiana tabacum [Salvucci 1989]
- 1.71 µmol/min/mg; Phaseolus vulgaris [Kingston-Smith 1992]
- 6.1 µmol/min/mg (pH 8.0); Phaseolus vulgaris [Charlet 1997]

Localisation:
- chloroplast; Nicotiana tabacum, Phaseolus vulgaris [Salvucci 1989, Kingston-Smith 1992]
- chloroplast (stroma); Nicotiana tabacum [Gutteridge 1989]
- chloroplast exclusive localization; Phaseolus vulgaris [Moore 1995]

Source tissue:
- leaf; Nicotiana tabacum, Phaseolus vulgaris [Salvucci 1989, Gutteridge 1989, Kingston-Smith 1992, Andralojc 1996]

Subunits:
- x * 53000, SDS-PAGE; Nicotiana tabacum [Salvucci 1989]
- x * 56000, SDS-PAGE; Phaseolus vulgaris [Kingston-Smith 1992]

Molecular weight:
- 53000 Da (x * 53000, SDS-PAGE); Nicotiana tabacum [Salvucci 1989]
- 56000 Da (x * 56000, SDS-PAGE); Phaseolus vulgaris [Kingston-Smith 1992]

pH optimum:
- 7; Phaseolus vulgaris [Kingston-Smith 1992, Andralojc 1996]
- 7.5; Nicotiana tabacum [Salvucci 1989]

pH range:
- 5.5-8.4 (about 65% of maximal activity at pH 5.5 and about half-maximal activity at pH 8.4); Nicotiana tabacum [Salvucci 1989]
- 6-8.5 (about 75% of maximal activity at pH 6 and about half-maximal activity at pH 8.5); Phaseolus vulgaris [Kingston-Smith 1992]

Temperature optimum:
- 25 °C (assay at); Nicotiana tabacum, Phaseolus vulgaris [Salvucci 1989, Kingston-Smith 1992]

Stability:
- dithiothreitol stabilizes; Nicotiana tabacum [Gutteridge 1989]
- major loss of activity during ion-exchange chromatography; Nicotiana tabacum [Salvucci 1989]
- partial inactiviation during dialysis in air-equilibrated buffer, reactivation by dithiothreitol or reduced thioredoxin; Phaseolus vulgaris [Heo 1999]

Storage:
- -20°C, slow loss of activity in the absence of ammonium sulfate; Nicotiana tabacum [Salvucci 1989]
- -25°C, several months; Phaseolus vulgaris [Kingston-Smith 1992]
- 4°C, stable as ammonium sulfate suspension, slow loss of activity in the absence of ammonium sulfate; Nicotiana tabacum [Salvucci 1989]

Purification:
- from leaf and from isolated chloroplasts; Nicotiana tabacum [Salvucci 1989]
- partial; Nicotiana tabacum, Phaseolus vulgaris [Gutteridge 1989, Kingston-Smith 1992]

Renaturation:
- partial inactiviation during dialysis in air-equilibrated buffer, reactivation by dithiothreitol or reduced thioredoxin; Phaseolus vulgaris [Heo 1999]

References:
[Salvucci 1989] Salvucci, M.E.; Holbrook, G.P. Purification and properties of 2-carboxy-D-arabinitol 1-phosphatase (1989), Plant Physiol., 90, 679-685.
[Gutteridge 1989] Gutteridge, S.; Julien, B. A phosphatase from chloroplast stroma of Nicotiana tabacum hydrolyzes 2'-carboxyarabinitol 1-phosphate, the natural inhibitor of Rubisco to 2'-carboxyarabinitol (1989), FEBS Lett., 254, 225-230.
[Kingston-Smith 1992] Kingston-Smith, A.H.; Major, I.; Parry, M.A.J.; Keys, A.J. Purification and properties of a phosphatase in French bean (Phaseolus vulgaris L.) leaves that hydrolyses 2-carboxy-D-arabinitol 1-phosphate (1992), Biochem. J., 287, 821-825.
[Andralojc 1996] Andralojc, P.J.; Ryan, J.E.; Parry, M.A.J.; Keys, A.J. 2-Carboxyarabinitol 1-phosphate (CA1P) formation through a phosphate exchange reaction catalyzed by the CA1P phosphatase from French bean (Phaseolus vulgaris L.) (1996), Biochem. J., 316, 389-393.
[Charlet 1997] Charlet, T.; Moore, B.d.; Seemann, J.R. Carboxyarabinitol 1-phosphate phosphatase from leaves of Phaseolus vulgaris and other species (1997), Plant Cell Physiol., 38, 511-517.
[Heo 1999] Heo, J.; Holbrook, G.P. Regulation of 2-carboxy-D-arabinitol 1-phosphate phosphatase: activation by glutathione and interaction with thiol reagents (1999), Biochem. J., 338, 409-416.
[Moore 1995] Moore, B.D.; Sharkey, T.D.; Seemann, J.R. Intracellular localization of CA1P and CA1P phosphatase activity in leaves of Phaseolus vulgaris L (1995), Photosynth. Res., 45, 219-224.